OptFlux repository model iFap484: Arginine and Proline
Organism: Faecalibacterium prausnitzii
21 reactions and 21 genes.

1. acetylornithine transaminase, EC 2.6.1.11
   2-Oxoglutarate_C5H6O5 + N2-Acetyl-L-ornithine_C7H14N2O3 <=> L-Glutamate_C5H9NO4 + N-Acetyl-L-glutamate 5-semialdehyde_C7H11NO4  (cytosol)
   Genes: FAEPRAA2165_00164

2. N-acetylglutamate synthase, EC 2.3.1.1
   Acetyl-CoA_C23H38N7O17P3S + L-Glutamate_C5H9NO4 => H+ + Coenzyme A_C21H36N7O16P3S + N-Acetyl-L-Glutamate_C7H11NO5  (cytosol)
   Genes: FAEPRAA2165_00167

3. Succinylornithine transaminase, EC 2.3.1.35
   L-Glutamate_C5H9NO4 + N2-Acetyl-L-ornithine_C7H14N2O3 <=> Ornithine_C5H12N2O2 + N-Acetyl-L-Glutamate_C7H11NO5  (cytosol)
   Genes: FAEPRAA2165_00167

4. ornithine carbamoyltransferase, EC 2.1.3.3
   Carbamoyl phosphate_CH4NO5P + Ornithine_C5H12N2O2 <=> H+ + Phosphate_H3O4P + L-Citrulline_C6H13N3O3  (cytosol)
   Genes: FAEPRAA2165_00163 and FAEPRAA2165_00366

5. argininosuccinate synthase, EC 6.3.4.5
   ATP_C10H16N5O13P3 + L-Aspartate_C4H7NO4 + L-Citrulline_C6H13N3O3 => H+ + Diphosphate_H4O7P2 + AMP_C10H14N5O7P + N(omega)-(L-Arginino)succinate_C10H18N4O6  (cytosol)
   Genes: FAEPRAA2165_00172

6. argininosuccinate lyase, EC 4.3.2.1
   N(omega)-(L-Arginino)succinate_C10H18N4O6 <=> Fumarate_C4H4O4 + L-Arginine_C6H14N4O2  (cytosol)
   Genes: FAEPRAA2165_00169

7. N-acetyl-g-glutamyl-phosphate reductase, EC 1.2.1.38
   Phosphate_H3O4P + NADP+_C21H28N7O17P3 + N-Acetyl-L-glutamate 5-semialdehyde_C7H11NO4 <=> H+ + NADPH_C21H30N7O17P3 + N-Acetyl-L-glutamyl 5-phosphate_C7H12NO8P  (cytosol)
   Genes: FAEPRAA2165_00168

8. glutamate-5-semialdehyde dehydrogenase, EC 1.2.1.41
   H+ + NADPH_C21H30N7O17P3 + L-Glutamate 5-phosphate_C5H10NO7P => Phosphate_H3O4P + NADP+_C21H28N7O17P3 + L-Glutamate 5-semialdehyde_C5H9NO3  (cytosol)
   Genes: FAEPRAA2165_01567

9. L-glutamate 5-semialdehyde dehydratase (spontaneous)
   L-Glutamate 5-semialdehyde_C5H9NO3 => H+ + H2O_H2O + 1-Pyrroline-5-carboxylate_C5H7NO2  (cytosol)

10. pyrroline-5-carboxylate reductase, EC 1.5.1.2
   2 H+ + NADPH_C21H30N7O17P3 + 1-Pyrroline-5-carboxylate_C5H7NO2 => L-Proline_C5H9NO2 + NADP+_C21H28N7O17P3  (cytosol)
   Genes: FAEPRAA2165_01570

11. agmatinase, EC 3.5.3.11
   H2O_H2O + Agmatine_C5H14N4 => Putrescine_C4H12N2 + Urea_CH4N2O  (cytosol)
   Genes: FAEPRAA2165_01730

12. spermidine synthase, EC 2.5.1.16
   Putrescine_C4H12N2 + S-Adenosylmethioninamine_C14H23N6O3S => H+ + Spermidine_C7H19N3 + 5-Methylthioadenosine_C11H15N5O3S  (cytosol)
   Genes: FAEPRAA2165_01731

13. Spermidine acetyltransferase, EC 2.3.1.57
   Acetyl-CoA_C23H38N7O17P3S + Spermidine_C7H19N3 => H+ + Coenzyme A_C21H36N7O16P3S + N1-Acetylspermidine_C9H21N3O  (cytosol)
   Genes: FAEPRAA2165_03047

14. Spermidine acetyltransferase (N8), EC 2.3.1.57
   Acetyl-CoA_C23H38N7O17P3S + Spermidine_C7H19N3 => H+ + Coenzyme A_C21H36N7O16P3S + N8-Acetylspermidine_C9H21N3O  (cytosol)
   Genes: FAEPRAA2165_03047

15. carbamoyl-phosphate synthase (glutamine-hydrolysing), EC 6.3.5.5
   2 ATP_C10H16N5O13P3 + H2O_H2O + L-Glutamine_C5H10N2O3 + Bicarbonate_CH2O3 => 2 ADP_C10H15N5O10P2 + 2 H+ + Phosphate_H3O4P + L-Glutamate_C5H9NO4 + Carbamoyl phosphate_CH4NO5P  (cytosol)
   Genes: FAEPRAA2165_00327 and FAEPRAA2165_00328

16. glutamate 5-kinase, EC 2.7.2.11
   ATP_C10H16N5O13P3 + L-Glutamate_C5H9NO4 => ADP_C10H15N5O10P2 + L-Glutamate 5-phosphate_C5H10NO7P  (cytosol)
   Genes: FAEPRAA2165_01568

17. 4-hydroxyglutamate transaminase
   2-Oxoglutarate_C5H6O5 + Erythro-4-hydroxy-L-Glutamate_C5H9NO5 <=> L-Glutamate_C5H9NO4 + D-4-hydroxy-2-Oxoglutarate_C5H6O6  (cytosol)
   Genes: FAEPRAA2165_00671

18. spermidine transport via ABC system (periplasm), EC 3.6.3.31
   ATP_C10H16N5O13P3 [cytosol] + H2O_H2O [cytosol] + Spermidine_C7H19N3 [extraorganism] => ADP_C10H15N5O10P2 [cytosol] + H+ [cytosol] + Phosphate_H3O4P [cytosol] + Spermidine_C7H19N3 [cytosol]
   Genes: FAEPRAA2165_01628 and FAEPRAA2165_01631 and FAEPRAA2165_01630 and FAEPRAA2165_01629

19. Pyrroline-5-carboxylate reductase, EC 1.5.1.2
   NADPH_C21H30N7O17P3 + L-1-pyrroline-3-hydroxy-5-carboxylate_C5H7NO3 => NADP+_C21H28N7O17P3 + trans-4-hydroxy-L-proline_C5H9NO3  (cytosol)
   Genes: FAEPRAA2165_01570

20. acetylglutamate kinase, EC 2.7.2.8
   ATP_C10H16N5O13P3 + N-Acetyl-L-Glutamate_C7H11NO5 => ADP_C10H15N5O10P2 + N-Acetyl-L-glutamyl 5-phosphate_C7H12NO8P  (cytosol)
   Genes: FAEPRAA2165_00166

21. Pyrroline-5-carboxylate reductase, EC 1.5.1.2
   NADH_C21H29N7O14P2 + L-1-pyrroline-3-hydroxy-5-carboxylate_C5H7NO3 => NAD+_C21H27N7O14P2 + trans-4-hydroxy-L-proline_C5H9NO3  (cytosol)
   Genes: FAEPRAA2165_01570

Genes: FAEPRAA2165_00168, FAEPRAA2165_01567, FAEPRAA2165_01570, FAEPRAA2165_00163, FAEPRAA2165_00366, FAEPRAA2165_00167, FAEPRAA2165_03047, FAEPRAA2165_01731, FAEPRAA2165_00164, FAEPRAA2165_01568, FAEPRAA2165_00166, FAEPRAA2165_01730, FAEPRAA2165_00169, FAEPRAA2165_00172, FAEPRAA2165_00327, FAEPRAA2165_00328, FAEPRAA2165_00671, FAEPRAA2165_01628, FAEPRAA2165_01631, FAEPRAA2165_01630, FAEPRAA2165_01629